Curated lipid reactions of one Arabidopsis thaliana enzyme (SwissLipids):

1. (9Z,12Z)-octadecadienoate + O2 => (9S)-hydroperoxy-(10E,12Z)-octadecadienoate (RHEA:30292)
2. 1 O2 + 1 (9Z,12Z,15Z)-octadecatrienoate => 1 (9S)-hydroperoxy-(10E,12Z,15Z)-octadecatrienoate (RHEA:51249)

Together, these records describe LOX5 (Linoleate 9S-lipoxygenase 5, Q9LUW0), Arabidopsis thaliana.